Organism: Nostoc punctiforme (strain ATCC 29133 / PCC 73102)

Member: Phosphate acyltransferase, gene plsX (Npun_F0098), UniProt B2J3G9, EC 2.3.1.274
  a fatty acyl-[ACP] + phosphate = an acyl phosphate + holo-[ACP] [RHEA:42292]
  Location: Cytoplasm
  Function: Catalyzes the reversible formation of acyl-phosphate (acyl-PO(4)) from acyl-[acyl-carrier-protein] (acyl-ACP). This enzyme utilizes acyl-ACP as fatty acyl donor, but not acyl-CoA.
  Evidence for the pathway: by sequence model

Pathway: phospholipid metabolism (lipid metabolism) in Nostoc punctiforme (strain ATCC 29133 / PCC 73102).
